Curated chemical-gene interactions, Comparative Toxicogenomics Database
Organism: Homo sapiens

The compound analog results in increased activity of protein:
- CASP3, CASP7, CASP9 (PMID 25684395)

The compound analog results in increased cleavage of protein:
- PARP1 (PMID 25684395)

Effects on cell and tissue processes:
- benzyloxycarbonyl-valyl-alanyl-aspartic acid analog inhibits the reaction [the compound analog results in increased apoptotic process], in Esophagus, Cell Line, Tumor (PMID 25684395)
- the compound analog results in increased apoptotic process, in Esophagus, Cell Line, Tumor (PMID 25684395)
- benzoylcarbonyl-aspartyl-glutamyl-valyl-aspartyl-fluoromethyl ketone inhibits the reaction [the compound analog results in decreased cell population proliferation], in Esophagus, Cell Line, Tumor (PMID 25684395)
- benzyloxycarbonyl-leucyl-glutamyl-histidyl-aspartic acid fluoromethyl ketone inhibits the reaction [the compound analog results in decreased cell population proliferation], in Esophagus, Cell Line, Tumor (PMID 25684395)
- the compound analog affects cell population proliferation, in Stomach, Epithelial Cells, Cell Line (PMID 25684395)
- the compound analog results in decreased cell population proliferation, in Esophagus, Cell Line, Tumor (PMID 25684395)
- Acetylcysteine inhibits the reaction [the compound analog results in increased reactive oxygen species metabolic process], in Esophagus, Cell Line, Tumor (PMID 25684395)
- the compound analog results in increased reactive oxygen species metabolic process, in Esophagus, Cell Line, Tumor (PMID 25684395)
- the compound analog affects regulation of mitochondrial membrane potential, in Esophagus, Cell Line, Tumor (PMID 25684395)

Compound: salicyl hydrazide (MeSH C000687)
